Organism: Bacillus licheniformis DSM 13
Source: RegPrecise 3
Regulator type: Transcription factor
Regulation mode: repressor
Size: 4 genes in 1 operons
Method: comparative genomics reconstruction; positions are relative to the first gene's start codon

Regulated operons:
Operon nrdI-nrdE-nrdF-ymaB
  Sites: GCACAATATATTGTGT at -97 (score 5.4); ATACTATATATTGTGT at -65 (score 5.9)
  nrdI (BLi01965): Ribonucleotide reduction protein NrdI
  nrdE (BLi01966): Ribonucleotide reductase of class Ib (aerobic), alpha subunit (EC 1.17.4.1)
  nrdF (BLi01967): Ribonucleotide reductase of class Ib (aerobic), beta subunit (EC 1.17.4.1)
  ymaB (BLi01968): Putative enzyme involved in deoxyribonucleotide synthesis

Regulon: NrdR regulon
Biological process: Deoxyribonucleotide biosynthesis
Effector: Deoxyribonucleotides
Regulator family: NrdR
Regulator locus tag: BLi03048
Regulog: NrdR - Bacillales
